transferrin
Organism: Homo sapiens
Source: Almen2009, functional category of intercellular communication
Parent category: receptor

Members (2):
- TFR2, TFRC